RNVU1-3 (Homo sapiens): relations recorded in Comparative Toxicogenomics Database

RNVU1-3 is affected by Lactic Acid [PMID 30851411]; birabresib [PMID 35486664].